Pathway: L-serine biosynthesis
Organism: Yersinia enterocolitica serotype O:8 / biotype 1B (strain NCTC 13174 / 8081)

Class: Amino-acid biosynthesis

Sub-pathway: L-serine from 3-phospho-D-glycerate
Step 2 of 3: Phosphoserine aminotransferase, gene serC (YE1537), UniProt P19689, EC 2.6.1.52
  O-phospho-L-serine + 2-oxoglutarate = 3-phosphooxypyruvate + L-glutamate [RHEA:14329]
  4-(phosphooxy)-L-threonine + 2-oxoglutarate = (R)-3-hydroxy-2-oxo-4-phosphooxybutanoate + L-glutamate [RHEA:16573]
  Cofactors: pyridoxal 5'-phosphate
  Location: Cytoplasm
  Function: Catalyzes the reversible conversion of 3-phosphohydroxypyruvate to phosphoserine and of 3-hydroxy-2-oxo-4-phosphonooxybutanoate to phosphohydroxythreonine.
  Evidence for the pathway: by sequence model
